Protein: CEP83 (centrosomal protein 83)
Species: Homo sapiens
Database: PhosphoSitePlus regulatory sites
Protein type: Cytoskeletal
UniProt: Q9Y592

Modified sites with a known effect (1):
- S698 phosphorylation: KQLEELGsSGE____ | function: intracellular localization | process: cytoskeletal reorganization | note: affects recruitment of TCTN2 and NPHP1, thus regulating ciliogenesis | PMID 31455668
